Cx3cr1: innate immunity interactions
Curated in InnateDB. Organism: Mus musculus.

Runx3 physically associates with Cx3cr1 gene (physical association; Cx3cr1 DNA). chromatin immunoprecipitation array, dendritic cell, bone marrow, PMID 24204843